Organism: Homo sapiens

Receptors in cell-cell communication lists:
LRP1 (Prolow-density lipoprotein receptor-related protein 1): listed by CellTalkDB, ConnectomeDB2025, LRdb, NicheNet v1, NicheNet v2, OmniPath ligrecextra, iTALK; inferred from the human pair; stimulation; PMID 11290339, 11248808, 11861214
ERBB2 (Receptor tyrosine-protein kinase erbB-2): listed by CellTalkDB, LRdb, NicheNet v1, OmniPath ligrecextra, iTALK; predicted; PMID 32196115, 8617772
TLR2 (Toll-like receptor 2): listed by CellTalkDB, ConnectomeDB2025, LRdb, OmniPath ligrecextra, iTALK; PMID 11912201, 11584270, 16189514
TLR4 (Toll-like receptor 4): listed by CellTalkDB, ConnectomeDB2025, LRdb, OmniPath ligrecextra, iTALK; PMID 11912201, 11584270
ASGR1 (Asialoglycoprotein receptor 1): listed by CellTalkDB, LRdb, OmniPath ligrecextra, iTALK; PMID 32196115, 12167617
TLR1 (Toll-like receptor 1): listed by CellTalkDB, LRdb, OmniPath ligrecextra, iTALK; PMID 32196115, 11584270
TLR7 (Toll-like receptor 7): listed by CellTalkDB, LRdb, OmniPath ligrecextra, iTALK; PMID 32196115
TLR9 (Toll-like receptor 9): listed by CellTalkDB, LRdb, OmniPath ligrecextra, iTALK; PMID 17275357
AMFR (E3 ubiquitin-protein ligase AMFR): listed by NicheNet v1; predicted
BMPR1A (Bone morphogenetic protein receptor type-1A): listed by NicheNet v1; predicted
EGFR (Epidermal growth factor receptor): listed by NicheNet v1; predicted
ITGB1 (Integrin beta-1): listed by NicheNet v1; predicted
KIT (Mast/stem cell growth factor receptor Kit): listed by NicheNet v1; predicted
LDLR (Low-density lipoprotein receptor): listed by NicheNet v1; predicted
LY96 (Lymphocyte antigen 96): listed by ConnectomeDB2025; PMID 11912201
NTRK1 (High affinity nerve growth factor receptor): listed by NicheNet v1; predicted
SCARF1 (Scavenger receptor class F member 1): listed by ConnectomeDB2025; inferred from the human pair; PMID 15371419
TNFRSF1B (Tumor necrosis factor receptor superfamily member 1B): listed by NicheNet v1; predicted

Ligand: HSP90B1
Protein name: Endoplasmin